Siroheme biosynthesis in Salmonella heidelberg (strain SL476)

Class: Porphyrin-containing compound metabolism

Sub-pathway: precorrin-2 from uroporphyrinogen III
Step 1 of 1: Siroheme synthase, gene cysG (SeHA_C3784), UniProt B4TKQ4, EC 2.1.1.107, 1.3.1.76, 4.99.1.4
  uroporphyrinogen III + 2 S-adenosyl-L-methionine = precorrin-2 + 2 S-adenosyl-L-homocysteine + H(+) [RHEA:32459]
  precorrin-2 + NAD(+) = sirohydrochlorin + NADH + 2 H(+) [RHEA:15613]
  siroheme + 2 H(+) = sirohydrochlorin + Fe(2+) [RHEA:24360]
  Function: Multifunctional enzyme that catalyzes the SAM-dependent methylations of uroporphyrinogen III at position C-2 and C-7 to form precorrin-2 via precorrin-1. Then it catalyzes the NAD-dependent ring dehydrogenation of precorrin-2 to yield sirohydrochlorin. Finally, it catalyzes the ferrochelation of sirohydrochlorin to yield siroheme.
  Evidence for the pathway: by sequence model

Sub-pathway: sirohydrochlorin from precorrin-2
Step 1 of 1: Siroheme synthase, gene cysG (SeHA_C3784), UniProt B4TKQ4, EC 2.1.1.107, 1.3.1.76, 4.99.1.4
  uroporphyrinogen III + 2 S-adenosyl-L-methionine = precorrin-2 + 2 S-adenosyl-L-homocysteine + H(+) [RHEA:32459]
  precorrin-2 + NAD(+) = sirohydrochlorin + NADH + 2 H(+) [RHEA:15613]
  siroheme + 2 H(+) = sirohydrochlorin + Fe(2+) [RHEA:24360]
  Function: Multifunctional enzyme that catalyzes the SAM-dependent methylations of uroporphyrinogen III at position C-2 and C-7 to form precorrin-2 via precorrin-1. Then it catalyzes the NAD-dependent ring dehydrogenation of precorrin-2 to yield sirohydrochlorin. Finally, it catalyzes the ferrochelation of sirohydrochlorin to yield siroheme.
  Evidence for the pathway: by sequence model

Sub-pathway: siroheme from sirohydrochlorin
Step 1 of 1: Siroheme synthase, gene cysG (SeHA_C3784), UniProt B4TKQ4, EC 2.1.1.107, 1.3.1.76, 4.99.1.4
  uroporphyrinogen III + 2 S-adenosyl-L-methionine = precorrin-2 + 2 S-adenosyl-L-homocysteine + H(+) [RHEA:32459]
  precorrin-2 + NAD(+) = sirohydrochlorin + NADH + 2 H(+) [RHEA:15613]
  siroheme + 2 H(+) = sirohydrochlorin + Fe(2+) [RHEA:24360]
  Function: Multifunctional enzyme that catalyzes the SAM-dependent methylations of uroporphyrinogen III at position C-2 and C-7 to form precorrin-2 via precorrin-1. Then it catalyzes the NAD-dependent ring dehydrogenation of precorrin-2 to yield sirohydrochlorin. Finally, it catalyzes the ferrochelation of sirohydrochlorin to yield siroheme.
  Evidence for the pathway: by sequence model
